RING-H2 zinc finger protein RHA1
KEGG ortholog K16281
Symbol: RHA1

Functional classification
- KEGG Orthology (KO) > Brite Hierarchies > Protein families: genetic information processing > Ubiquitin system
- Ubiquitin system > Ubiquitin ligases (E3) > Single Ring-finger type E3 > Other single Ring-finger type E3

Genes in model organisms
- Arabidopsis thaliana (thale cress): AT1G63840, AT3G43430, BRH1, AT4G00305, RHA1B, RHA1A, AT5G20885
- Oryza sativa japonica (Japanese rice): 4330324, 4330329, 4336757, 4336763, 4344701, 9271064

References
- Stone SL et al. Functional analysis of the RING-type ubiquitin ligase family of Arabidopsis. Plant Physiol 137:13-30 (2005) doi:10.1104/pp.104.052423
